PTIP-DNA damage response complex

Organism: Homo sapiens

Subunits:
Bloom syndrome protein (BLM, UniProt P54132), EC 3.6.4.12. Participates in DNA replication and repair. Exhibits a magnesium-dependent ATP-dependent DNA-helicase activity that unwinds single- and double-stranded DNA in a 3'-5' direction. Involved in 5'-end resection of DNA during double-strand break (DSB) repair: unwinds DNA and recruits DNA2 which mediates the cleavage of 5'-ssDNA.
Double-strand break repair protein MRE11A (MRE11A, UniProt P49959). Component of the MRN complex, which plays a central role in double-strand break (DSB) repair, DNA recombination, maintenance of telomere integrity and meiosis. The complex possesses single-strand endonuclease activity and double-strand- specific 3'-5' exonuclease activity, which are provided by MRE11A. RAD50 may be required to bind DNA ends and hold them in close proximity. This could facilitate searches for short or long regions of sequence homology in the recombining DNA templates, and may also stimulate the activity of DNA ligases and/or restrict the nuclease activity of MRE11A to prevent nucleolytic degradation past a given point. The complex may also be required for DNA damage signaling via activation of the ATM kinase. In telomeres the MRN complex may modulate t-loop formation
Nibrin (NBN, UniProt O60934). Component of the MRE11-RAD50-NBN (MRN complex) which plays a critical role in the cellular response to DNA damage and the maintenance of chromosome integrity. The complex is involved in double-strand break (DSB) repair, DNA recombination, maintenance of telomere integrity, cell cycle checkpoint control and meiosis. The complex possesses single-strand endonuclease activity and double-strand-specific 3'-5' exonuclease activity, which are provided by MRE11A. RAD50 may be required to bind DNA ends and hold them in close proximity. NBN modulate the DNA damage signal sensing by recruiting PI3/PI4-kinase family members ATM, ATR, and probably DNA-PKcs to the DNA damage sites and activating their functions. It can also recruit MRE11 and RAD50 to the proximity of DSBs by an interaction with the histone H2AX. NBN also functions in telomere length maintenance by generating the 3' overhang which serves as a primer for telomerase dependent telomere elongation. NBN is a major player in the control of intra-S-phase checkpoint and there is some evidence that NBN is involved in G1 and G2 checkpoints. The roles of NBS1/MRN encompass DNA damage sensor, signal transducer, and effector, which enable cells to maintain DNA integrity and genomic stability. Forms a complex with RBBP8 to link DNA double-strand break sensing to resection. Enhances AKT1 phosphorylation possibly by association with the mTORC2 complex.
PAX-interacting protein 1 (PAXIP1, UniProt Q6ZW49). Involved in DNA damage response and in transcriptional regulation through histone methyltransferase (HMT) complexes. Plays a role in early development. In DNA damage response is required for cell survival after ionizing radiation. In vitro shown to be involved in the homologous recombination mechanism for the repair of double-strand breaks (DSBs). Its localization to DNA damage foci requires RNF8 and UBE2N. Recruits TP53BP1 to DNA damage foci and, at least in particular repair processes, effective DNA damage response appears to require the association with TP53BP1 phosphorylated by ATM at 'Ser-25'. Together with TP53BP1 regulates ATM association. Recruits PAGR1 to sites of DNA damage and the PAGR1:PAXIP1 complex is required for cell survival in response to DNA damage; the function is probbaly independent of MLL-containing histone methyltransferase (HMT) complexes. Promotes ubiquitination of PCNA following UV irradiation and may regulate recruitment of polymerase eta and RAD51 to chromatin after DNA damage. Proposed to be involved in transcriptional regulation by linking MLL-containing histone methyltransferase (HMT) complexes to gene promoters by interacting with promoter-bound transcription factors such as PAX2. Associates with gene promoters that are known to be regulated by KMT2D/MLL2. During immunoglobulin class switching in activated B-cells is involved in trimethylation of histone H3 at 'Lys-4' and in transcription initiation of downstream switch regions at the immunoglobulin heavy-chain (Igh) locus; this function appears to involve the recruitment of MLL-containing HMT complexes.
DNA repair protein RAD50 (RAD50, UniProt Q92878), EC 3.6.-.-. Component of the MRN complex, which plays a central role in double-strand break (DSB) repair, DNA recombination, maintenance of telomere integrity and meiosis. The complex possesses single-strand endonuclease activity and double-strand-specific 3'-5' exonuclease activity, which are provided by MRE11A. RAD50 may be required to bind DNA ends and hold them in close proximity. This could facilitate searches for short or long regions of sequence homology in the recombining DNA templates, and may also stimulate the activity of DNA ligases and/or restrict the nuclease activity of MRE11A to prevent nucleolytic degradation past a given point. The complex may also be required for DNA damage signaling via activation of the ATM kinase. In telomeres the MRN complex may modulate t-loop formation.
Tumor suppressor p53-binding protein 1 (TP53BP1, UniProt Q12888). Plays a key role in the response to DNA damage. May have a role in checkpoint signaling during mitosis. Enhances TP53-mediated transcriptional activation.